MAP3K8: innate immunity interactions
Curated in InnateDB. Organism: Homo sapiens.

- Complex of 3 interactors (physical association). coimmunoprecipitation, epithelial cell, cervical cancer cell line, PMID 15169888
- EGR1 interacts with MAP3K8 (physical association; MAP3K8 dna). chromatin immunoprecipitation array, monocyte, peripheral blood, PMID 19374776
- KSR2 physically interacts with MAP3K8 (physical interaction). anti tag coimmunoprecipitation, kidney cell line, PMID 12975377
- MAP3K14 physically interacts with MAP3K8 (physical interaction). anti tag coimmunoprecipitation, kidney cell line, PMID 10072079
- MAP3K8 physically interacts with CHUK (physical interaction). anti tag coimmunoprecipitation, kidney cell line, PMID 10072079; enzymatic study, PMID 10072079
- Phosphorylation of MAP3K8 by MAP3K8 (phosphorylation reaction; MAP3K8 as enzyme, MAP3K8 as enzyme target). protein kinase assay, epithelial cell, embryonic kidney cell line, PMID 19754427
- TNIP2 interacts with MAP3K8 (physical association). tandem affinity purification, PMID 14743216; anti tag coimmunoprecipitation, epithelial cell, embryonic kidney cell line, PMID 19754427; affinity chromatography technology, PMID 14743216; affinity chromatography technology, PMID 15169888
- TNIP2 physically interacts with MAP3K8 (physical interaction). anti tag coimmunoprecipitation, kidney cell line, PMID 15169888; gst pull down, kidney cell line, PMID 15169888; pull down, PMID 15169888